MNXR173423: lacto-N-tetraose lacto-N-biosylhydrolase

Reaction: beta-D-galactosyl-(1->3)-N-acetyl-D-glucosamine + beta-lactose = beta-D-Gal-(1->3)-beta-D-GlcNAc-(1->3)-beta-D-Gal-(1->4)-D-Glc + H2O
Mass and charge balanced.
EC numbers: 3.2.1.140 (lacto-N-biosidase)

The same reaction in each source database:
- ModelSEED rxn15525 (lacto-N-tetraose lacto-N-biosylhydrolase; R05166): H2O + Lacto-N-tetraose = beta-Lactose + Lacto-N-biose
